Organism: Shewanella frigidimarina (strain NCIMB 400)

Sub-pathway: agmatine from L-arginine
Step 1 of 1: Biosynthetic arginine decarboxylase, gene speA (Sfri_1698), UniProt Q083L6, EC 4.1.1.19
  L-arginine + H(+) = agmatine + CO2 [RHEA:17641]
  Cofactors: Mg(2+), pyridoxal 5'-phosphate
  Evidence for the pathway: by sequence model

Pathway: agmatine biosynthesis (amine and polyamine biosynthesis) in Shewanella frigidimarina (strain NCIMB 400).
